Organism: Pelodictyon phaeoclathratiforme (strain DSM 5477 / BU-1)

Member: Glycerol-3-phosphate dehydrogenase [NAD(P)+], gene gpsA (Ppha_2815), UniProt B4SGX6, EC 1.1.1.94
  dihydroxyacetone phosphate + NADH + H(+) => sn-glycerol 3-phosphate + NAD(+) [RHEA:11092]
  dihydroxyacetone phosphate + NADPH + H(+) => sn-glycerol 3-phosphate + NADP(+) [RHEA:11096]
  Location: Cytoplasm
  Function: Catalyzes the reduction of the glycolytic intermediate dihydroxyacetone phosphate (DHAP) to sn-glycerol 3-phosphate (G3P), the key precursor for phospholipid synthesis.
  Evidence for the pathway: by sequence model

Pathway: glycerophospholipid metabolism (membrane lipid metabolism) in Pelodictyon phaeoclathratiforme (strain DSM 5477 / BU-1).
